butirosin biosynthesis (MetaCyc pathway; reactions matched in BKMS-react)

- [butirosin acyl-carrier protein]-L-glutamate ligase (EC 6.2.1.39): BtrI [glutamyl-carrier protein] + L-glutamate + ATP = L-glutamyl-[BtrI L-glutamyl-carrier protein] + ADP + phosphate
   note: natural substrates, protein
   ids: MetaCyc RXN-13213
- [butirosin acyl-carrier protein]-L-glutamate ligase (EC 6.2.1.39): 4-amino butanoyl-[BtrI L-glutamyl-carrier protein] + L-glutamate + ATP = 4-(gamma-L-glutamylamino)butanoyl-[BtrI L-glutamyl-carrier protein] + ADP + phosphate + H+
   note: natural substrates, protein
   ids: MetaCyc RXN-13215
- 4-(gamma-L-glutamylamino)butanoyl-[BtrI acyl-carrier protein] monooxygenase (EC 1.14.14.13): 4-(gamma-L-glutamylamino)butanoyl-[BtrI L-glutamyl-carrier protein] + dioxygen + FMNH2 = 4-(gamma-L-glutamylamino)-(S)-2-hydroxy-butanoyl-[BtrI L-glutamyl-carrier protein] + H2O + FMN + H+
   note: natural substrates, protein
   ids: MetaCyc RXN-13216
- ribostamycin:4-(gamma-L-glutamylamino)-(S)-2-hydroxybutanoyl-[BtrI acyl-carrier protein] 4-(gamma-L-glutamylamino)-(S)-2-hydroxybutanoate transferase (EC 2.3.2.19): 4-(gamma-L-glutamylamino)-(S)-2-hydroxy-butanoyl-[BtrI L-glutamyl-carrier protein] + ribostamycin = gamma-L-glutamyl-butirosin B + BtrI [glutamyl-carrier protein] + H+
   note: natural substrates, protein
   ids: MetaCyc RXN-13217
- L-glutamyl-[BtrI acyl-carrier protein] decarboxylase (EC 4.1.1.95): L-glutamyl-[BtrI L-glutamyl-carrier protein] + H+ = 4-amino butanoyl-[BtrI L-glutamyl-carrier protein] + CO2
   note: natural substrates, protein
   ids: MetaCyc RXN-13214
- gamma-L-glutamyl-butirosin B gamma-glutamyl cyclotransferase (EC 4.3.2.6): gamma-L-glutamyl-butirosin B = butirosin B + 5-oxo-L-proline
   note: natural substrates
   ids: KEGG R08910; MetaCyc RXN-13218; BRENDA BR50209
- no enzyme assigned;  (EC 5.1.3): Butirosin B <=> Butirosin A
   note: two-step epimerization by BtrE+BtrF; natural substrates
   ids: KEGG R08911; MetaCyc RXN-13219
Gene names in square brackets are Swiss-Prot proteins with that EC number.